rab4a (ZFIN:ZDB-GENE-040525-1)
Organism: Danio rerio
Type: Gene Ontology causal activity model

Annotated activities:
- rab4a acts causally upstream of or within vasculature development [mutant phenotype: PMID 24785348]